Pathway: L-methionine biosynthesis via salvage pathway
Organism: Lachancea thermotolerans (strain ATCC 56472 / CBS 6340 / NRRL Y-8284) (Yeast) (Kluyveromyces thermotolerans)

Class: Amino-acid biosynthesis

Sub-pathway: L-methionine from S-methyl-5-thio-alpha-D-ribose 1-phosphate
Step 1 of 6: Methylthioribose-1-phosphate isomerase, gene MRI1 (KLTH0E05236g), UniProt C5DHL1, EC 5.3.1.23
  5-(methylsulfanyl)-alpha-D-ribose 1-phosphate = 5-(methylsulfanyl)-D-ribulose 1-phosphate [RHEA:19989]
  Location: Cytoplasm. Nucleus
  Evidence for the pathway: by sequence model
Step 2 of 6: Methylthioribulose-1-phosphate dehydratase, gene MDE1 (KLTH0B01386g), UniProt C5DCA2, EC 4.2.1.109
  5-(methylsulfanyl)-D-ribulose 1-phosphate = 5-methylsulfanyl-2,3-dioxopentyl phosphate + H2O [RHEA:15549]
  Cofactors: Zn(2+)
  Location: Cytoplasm
  Evidence for the pathway: by sequence model
Step 3 of 6: Enolase-phosphatase E1, gene UTR4 (KLTH0C03388g), UniProt C5DDS4, EC 3.1.3.77
  5-methylsulfanyl-2,3-dioxopentyl phosphate + H2O = 1,2-dihydroxy-5-(methylsulfanyl)pent-1-en-3-one + phosphate [RHEA:21700]
  Cofactors: Mg(2+)
  Location: Cytoplasm. Nucleus
  Evidence for the pathway: by sequence model
Step 4 of 6: Enolase-phosphatase E1, gene UTR4 (KLTH0C03388g), UniProt C5DDS4, EC 3.1.3.77
  5-methylsulfanyl-2,3-dioxopentyl phosphate + H2O = 1,2-dihydroxy-5-(methylsulfanyl)pent-1-en-3-one + phosphate [RHEA:21700]
  Cofactors: Mg(2+)
  Location: Cytoplasm. Nucleus
  Function: Bifunctional enzyme that catalyzes the enolization of 2,3-diketo-5-methylthiopentyl-1-phosphate (DK-MTP-1-P) into the intermediate 2-hydroxy-3-keto-5-methylthiopentenyl-1-phosphate (HK-MTPenyl-1-P), which is then dephosphorylated to form the acireductone 1,2-dihydroxy-3-keto-5-methylthiopentene (DHK-MTPene).
  Evidence for the pathway: by sequence model
